Regulon: pho7 regulon
Species: Schizosaccharomyces pombe
Database: Gene Ontology annotations (PomBase)
Regulator gene: SPBC27B12.11c, transcription factor Pho1

Activated targets (11):
- atd1 (SPAC9E9.09c), aldehyde dehydrogenase: target of RNA polymerase II cis-regulatory region sequence-specific DNA binding, high-throughput direct assay, PMID 40015273; target of DNA-binding transcription activator activity, RNA polymerase II-specific, mutant phenotype, during or as part of cellular response to phosphate starvation, PMID 23231582
- fio1 (SPAC1F7.08), Fe transporter/Cu oxidase Fio1: target of DNA-binding transcription activator activity, RNA polymerase II-specific, mutant phenotype, during or as part of cellular response to iron ion starvation, PMID 23231582
- tgp1 (SPBC1271.09), plasma membrane glycerophosphodiester transmembrane transporter: target of DNA-binding transcription activator activity, RNA polymerase II-specific, mutant phenotype, during or as part of cellular response to phosphate starvation, PMID 23231582; target of DNA-binding transcription activator activity, RNA polymerase II-specific, mutant phenotype, during or as part of cellular response to phosphate starvation, PMID 25428589; target of DNA-binding transcription activator activity, RNA polymerase II-specific, mutant phenotype, PMID 28811350
- pho84 (SPBC8E4.01c), inorganic phosphate transporter: target of DNA-binding transcription activator activity, RNA polymerase II-specific, mutant phenotype, during or as part of cellular response to phosphate starvation, PMID 23231582; target of DNA-binding transcription activator activity, RNA polymerase II-specific, direct assay, PMID 29414789
- SPOM_SPBPB2B2.05 (SPBPB2B2.05), class I glutamine amidotransferase family protein: target of DNA-binding transcription activator activity, RNA polymerase II-specific, mutant phenotype, during or as part of cellular response to phosphate starvation, PMID 23231582
- pmp20 (SPCC330.06c), thioredoxin-related chaperone Pmp20: target of DNA-binding transcription activator activity, RNA polymerase II-specific, mutant phenotype, during or as part of cellular response to phosphate starvation, PMID 23231582
- ctr4 (SPCC1393.10), Cu(2+) transporter complex subunit Ctr4: target of DNA-binding transcription activator activity, RNA polymerase II-specific, mutant phenotype, during or as part of cellular response to copper ion starvation, PMID 23231582
- hxk2 (SPAC4F8.07c), hexokinase 2: target of DNA-binding transcription activator activity, RNA polymerase II-specific, mutant phenotype, during or as part of cellular response to glucose starvation, PMID 23231582
- gpd1 (SPBC215.05), glycerol-3-phosphate dehydrogenase Gpd1: target of DNA-binding transcription activator activity, RNA polymerase II-specific, mutant phenotype, during or as part of cellular response to osmotic stress, PMID 23231582
- pho1 (SPBP4G3.02), extracellular acid phosphatase Pho1: target of DNA-binding transcription activator activity, RNA polymerase II-specific, mutant phenotype, during or as part of cellular response to phosphate starvation, PMID 28811350; target of DNA-binding transcription activator activity, RNA polymerase II-specific, mutant phenotype, PMID 28811350; target of DNA-binding transcription activator activity, RNA polymerase II-specific, direct assay, PMID 31010807
- ecl3 (SPBC8E4.12c), protein Ecl3: target of DNA-binding transcription activator activity, RNA polymerase II-specific, experiment, during or as part of cellular response to phosphate starvation, PMID 36779416

Targets with no stated sign (87):
- SPOM_SPAC1039.02 (SPAC1039.02), phosphoprotein phosphatase: target of RNA polymerase II cis-regulatory region sequence-specific DNA binding, high-throughput direct assay, PMID 40015273
- igo1 (SPAC10F6.16), serine/threonine protein phosphatase inhibitor Igo1: target of RNA polymerase II cis-regulatory region sequence-specific DNA binding, high-throughput direct assay, PMID 40015273
- plb1 (SPAC1A6.04c), lysophospholipase 1: target of RNA polymerase II cis-regulatory region sequence-specific DNA binding, high-throughput direct assay, PMID 40015273
- SPOM_SPAC22F8.03C (SPAC22F8.03c), uncharacterized protein: target of RNA polymerase II cis-regulatory region sequence-specific DNA binding, high-throughput direct assay, PMID 40015273
- SPOM_SPAC24H6.13 (SPAC24H6.13), Ca(2+) transporter: target of RNA polymerase II cis-regulatory region sequence-specific DNA binding, high-throughput direct assay, PMID 40015273
- SPOM_SPAC25B8.12C (SPAC25B8.12c), nucleotide-sugar phosphatase: target of RNA polymerase II cis-regulatory region sequence-specific DNA binding, high-throughput direct assay, PMID 40015273
- SPOM_SPAC26F1.11 (SPAC26F1.11), uncharacterized protein: target of RNA polymerase II cis-regulatory region sequence-specific DNA binding, high-throughput direct assay, PMID 40015273
- SPOM_SPAC27D7.11C (SPAC27D7.11c), But2 family protein: target of RNA polymerase II cis-regulatory region sequence-specific DNA binding, high-throughput direct assay, PMID 40015273
- SPOM_SPAC2F3.07C (SPAC2F3.07c), uncharacterized protein: target of RNA polymerase II cis-regulatory region sequence-specific DNA binding, high-throughput direct assay, PMID 40015273
- sut1 (SPAC2F3.08), plasma membrane sucrose/maltose:proton symporter Sut1: target of RNA polymerase II cis-regulatory region sequence-specific DNA binding, high-throughput direct assay, PMID 40015273
- eta2 (SPAC31G5.10), RNA polymerase I termination factor, Myb family Eta2: target of RNA polymerase II cis-regulatory region sequence-specific DNA binding, high-throughput direct assay, PMID 40015273
- dbl4 (SPAC328.02), ubiquitin-protein ligase: target of RNA polymerase II cis-regulatory region sequence-specific DNA binding, high-throughput direct assay, PMID 40015273
- tps1 (SPAC328.03), alpha,alpha-trehalose-phosphate synthase (UDP-forming): target of RNA polymerase II cis-regulatory region sequence-specific DNA binding, high-throughput direct assay, PMID 40015273
- nde1 (SPAC3A11.07), NADH dehydrogenase: target of RNA polymerase II cis-regulatory region sequence-specific DNA binding, high-throughput direct assay, PMID 40015273
- cul4 (SPAC3A11.08), CLRC complex subunit, cullin 4: target of RNA polymerase II cis-regulatory region sequence-specific DNA binding, high-throughput direct assay, PMID 40015273
- sod22 (SPAC3A11.09), plasma membrane sodium ion/proton antiporter Sod22: target of RNA polymerase II cis-regulatory region sequence-specific DNA binding, high-throughput direct assay, PMID 40015273
- puf5 (SPAC4G8.03c), pumilio family RNA-binding protein Puf5: target of RNA polymerase II cis-regulatory region sequence-specific DNA binding, high-throughput direct assay, PMID 40015273
- mug115 (SPAC56F8.14c), protein mug115: target of RNA polymerase II cis-regulatory region sequence-specific DNA binding, high-throughput direct assay, PMID 40015273
- SPOM_SPAC56F8.15 (SPAC56F8.15), uncharacterized protein: target of RNA polymerase II cis-regulatory region sequence-specific DNA binding, high-throughput direct assay, PMID 40015273
- mug86 (SPAC5D6.09c), acetate transmembrane transporter: target of RNA polymerase II cis-regulatory region sequence-specific DNA binding, high-throughput direct assay, PMID 40015273
- mug116 (SPAC5D6.10c), protein mug116: target of RNA polymerase II cis-regulatory region sequence-specific DNA binding, high-throughput direct assay, PMID 40015273
- acp2 (SPAC631.01c), F-actin-capping protein beta subunit acp2: target of RNA polymerase II cis-regulatory region sequence-specific DNA binding, high-throughput direct assay, PMID 40015273
- bdf2 (SPAC631.02), bromodomain-containing protein: target of RNA polymerase II cis-regulatory region sequence-specific DNA binding, high-throughput direct assay, PMID 40015273
- pvg1 (SPAC8F11.10c), Golgi pyruvyl transferase Pvg1: target of RNA polymerase II cis-regulatory region sequence-specific DNA binding, high-throughput direct assay, PMID 40015273
- SPOM_SPACUNK4.15 (SPACUNK4.15), 2',3'-cyclic-nucleotide 3'-phosphodiesterase: target of RNA polymerase II cis-regulatory region sequence-specific DNA binding, high-throughput direct assay, PMID 40015273
- mug153 (SPACUNK4.19), protein mug153: target of RNA polymerase II cis-regulatory region sequence-specific DNA binding, high-throughput direct assay, PMID 40015273
- pfl2 (SPAPB15E9.01c), protein Pfl2: target of RNA polymerase II cis-regulatory region sequence-specific DNA binding, high-throughput direct assay, PMID 40015273
- Tf2-11 (SPBC1289.17), retrotransposable element/transposon Tf2-type: target of RNA polymerase II cis-regulatory region sequence-specific DNA binding, high-throughput direct assay, PMID 40015273
- sro1 (SPBC1347.11), protein sro1: target of RNA polymerase II cis-regulatory region sequence-specific DNA binding, high-throughput direct assay, PMID 40015273
- SPOM_SPBC1347.14C (SPBC1347.14c), uncharacterized protein: target of RNA polymerase II cis-regulatory region sequence-specific DNA binding, high-throughput direct assay, PMID 40015273
- fhn1 (SPBC1685.13), eisosome assembly protein Fhn1: target of RNA polymerase II cis-regulatory region sequence-specific DNA binding, high-throughput direct assay, PMID 40015273
- zrt1 (SPBC16D10.06), high-affinity Zn(2+) transporter Zrt1: target of RNA polymerase II cis-regulatory region sequence-specific DNA binding, high-throughput direct assay, PMID 40015273
- cnp3 (SPBC1861.01c), centromere protein: target of RNA polymerase II cis-regulatory region sequence-specific DNA binding, high-throughput direct assay, PMID 40015273
- SPOM_SPBC31A8.02 (SPBC31A8.02), pseudo: target of RNA polymerase II cis-regulatory region sequence-specific DNA binding, high-throughput direct assay, PMID 40015273
- tdh1 (SPBC32F12.11), glyceraldehyde-3-phosphate dehydrogenase Tdh1: target of RNA polymerase II cis-regulatory region sequence-specific DNA binding, high-throughput direct assay, PMID 40015273
- nep2 (SPBC32H8.02c), NEDD8 protease Nep2: target of RNA polymerase II cis-regulatory region sequence-specific DNA binding, high-throughput direct assay, PMID 40015273
- SPOM_SPBC32H8.15 (SPBC32H8.15), uncharacterized protein: target of RNA polymerase II cis-regulatory region sequence-specific DNA binding, high-throughput direct assay, PMID 40015273
- aat1 (SPBC359.03c), amino acid permease: target of RNA polymerase II cis-regulatory region sequence-specific DNA binding, high-throughput direct assay, PMID 40015273
- SPOM_SPBC36.02C (SPBC36.02c), spermidine family transporter: target of RNA polymerase II cis-regulatory region sequence-specific DNA binding, high-throughput direct assay, PMID 40015273
- but2 (SPBC3D6.02), But2 family protein But2: target of RNA polymerase II cis-regulatory region sequence-specific DNA binding, high-throughput direct assay, PMID 40015273
- hsp16 (SPBC3E7.02c), heat shock protein Hsp16: target of RNA polymerase II cis-regulatory region sequence-specific DNA binding, high-throughput direct assay, PMID 40015273
- SPOM_SPBC530.11C (SPBC530.11c), transcription factor: target of RNA polymerase II cis-regulatory region sequence-specific DNA binding, high-throughput direct assay, PMID 40015273
- mug147 (SPBC56F2.06), protein mug147: target of RNA polymerase II cis-regulatory region sequence-specific DNA binding, high-throughput direct assay, PMID 40015273
- SPOM_SPBTRNAGLU.05 (SPBTRNAGLU.05), tRNA-Glu: target of RNA polymerase II cis-regulatory region sequence-specific DNA binding, high-throughput direct assay, PMID 40015273
- SPOM_SPBTRNAGLU.08 (SPBTRNAGLU.08), tRNA-Glu: target of RNA polymerase II cis-regulatory region sequence-specific DNA binding, high-throughput direct assay, PMID 40015273
- sap1 (SPCC1672.02c), switch-activating protein Sap1: target of RNA polymerase II cis-regulatory region sequence-specific DNA binding, high-throughput direct assay, PMID 40015273
- imt2 (SPCC4F11.04c), mannosyltransferase Imt2: target of RNA polymerase II cis-regulatory region sequence-specific DNA binding, high-throughput direct assay, PMID 40015273
- SPOM_SPCC4F11.05 (SPCC4F11.05), uncharacterized protein: target of RNA polymerase II cis-regulatory region sequence-specific DNA binding, high-throughput direct assay, PMID 40015273
- SPOM_SPNCRNA.1054 (SPNCRNA.1054), ncRNA: target of RNA polymerase II cis-regulatory region sequence-specific DNA binding, high-throughput direct assay, PMID 40015273
- SPOM_SPNCRNA.1165 (SPNCRNA.1165), ncRNA: target of RNA polymerase II cis-regulatory region sequence-specific DNA binding, high-throughput direct assay, PMID 40015273
- SPOM_SPNCRNA.1190 (SPNCRNA.1190), ncRNA: target of RNA polymerase II cis-regulatory region sequence-specific DNA binding, high-throughput direct assay, PMID 40015273
- SPOM_SPNCRNA.1389 (SPNCRNA.1389), ncRNA: target of RNA polymerase II cis-regulatory region sequence-specific DNA binding, high-throughput direct assay, PMID 40015273
- SPOM_SPNCRNA.1390 (SPNCRNA.1390), ncRNA: target of RNA polymerase II cis-regulatory region sequence-specific DNA binding, high-throughput direct assay, PMID 40015273
- SPOM_SPNCRNA.1425 (SPNCRNA.1425), ncRNA: target of RNA polymerase II cis-regulatory region sequence-specific DNA binding, high-throughput direct assay, PMID 40015273
- SPOM_SPNCRNA.1540 (SPNCRNA.1540), ncRNA: target of RNA polymerase II cis-regulatory region sequence-specific DNA binding, high-throughput direct assay, PMID 40015273
- SPOM_SPNCRNA.1542 (SPNCRNA.1542), ncRNA: target of RNA polymerase II cis-regulatory region sequence-specific DNA binding, high-throughput direct assay, PMID 40015273
- SPOM_SPNCRNA.1622 (SPNCRNA.1622), ncRNA: target of RNA polymerase II cis-regulatory region sequence-specific DNA binding, high-throughput direct assay, PMID 40015273
- SPOM_SPNCRNA.1645 (SPNCRNA.1645), ncRNA: target of RNA polymerase II cis-regulatory region sequence-specific DNA binding, high-throughput direct assay, PMID 40015273
- SPOM_SPNCRNA.1665 (SPNCRNA.1665), ncRNA: target of RNA polymerase II cis-regulatory region sequence-specific DNA binding, high-throughput direct assay, PMID 40015273
- SPOM_SPNCRNA.1672 (SPNCRNA.1672), ncRNA: target of RNA polymerase II cis-regulatory region sequence-specific DNA binding, high-throughput direct assay, PMID 40015273
- SPOM_SPNCRNA.1674 (SPNCRNA.1674), ncRNA: target of RNA polymerase II cis-regulatory region sequence-specific DNA binding, high-throughput direct assay, PMID 40015273
- SPOM_SPNCRNA.253 (SPNCRNA.253), ncRNA: target of RNA polymerase II cis-regulatory region sequence-specific DNA binding, high-throughput direct assay, PMID 40015273
- SPOM_SPNCRNA.292 (SPNCRNA.292), ncRNA: target of RNA polymerase II cis-regulatory region sequence-specific DNA binding, high-throughput direct assay, PMID 40015273
- SPOM_SPNCRNA.399 (SPNCRNA.399), ncRNA: target of RNA polymerase II cis-regulatory region sequence-specific DNA binding, high-throughput direct assay, PMID 40015273
- SPOM_SPNCRNA.400 (SPNCRNA.400), ncRNA: target of RNA polymerase II cis-regulatory region sequence-specific DNA binding, high-throughput direct assay, PMID 40015273
- SPOM_SPNCRNA.466 (SPNCRNA.466), ncRNA: target of RNA polymerase II cis-regulatory region sequence-specific DNA binding, high-throughput direct assay, PMID 40015273
- SPOM_SPNCRNA.511 (SPNCRNA.511), ncRNA: target of RNA polymerase II cis-regulatory region sequence-specific DNA binding, high-throughput direct assay, PMID 40015273
- SPOM_SPNCRNA.529 (SPNCRNA.529), ncRNA: target of RNA polymerase II cis-regulatory region sequence-specific DNA binding, high-throughput direct assay, PMID 40015273
- SPOM_SPNCRNA.540 (SPNCRNA.540), ncRNA: target of RNA polymerase II cis-regulatory region sequence-specific DNA binding, high-throughput direct assay, PMID 40015273
- SPNCRNA.5824: target of RNA polymerase II cis-regulatory region sequence-specific DNA binding, high-throughput direct assay, PMID 40015273
- SPOM_SPNCRNA.585 (SPNCRNA.585), ncRNA: target of RNA polymerase II cis-regulatory region sequence-specific DNA binding, high-throughput direct assay, PMID 40015273
- meu20 (SPNCRNA.587), ncRNA: target of RNA polymerase II cis-regulatory region sequence-specific DNA binding, high-throughput direct assay, PMID 40015273
- SPOM_SPNCRNA.626 (SPNCRNA.626), ncRNA: target of RNA polymerase II cis-regulatory region sequence-specific DNA binding, high-throughput direct assay, PMID 40015273
- SPOM_SPNCRNA.628 (SPNCRNA.628), ncRNA: target of RNA polymerase II cis-regulatory region sequence-specific DNA binding, high-throughput direct assay, PMID 40015273
- SPOM_SPNCRNA.651 (SPNCRNA.651), ncRNA: target of RNA polymerase II cis-regulatory region sequence-specific DNA binding, high-throughput direct assay, PMID 40015273
- SPOM_SPNCRNA.679 (SPNCRNA.679), ncRNA: target of RNA polymerase II cis-regulatory region sequence-specific DNA binding, high-throughput direct assay, PMID 40015273
- SPOM_SPNCRNA.728 (SPNCRNA.728), ncRNA: target of RNA polymerase II cis-regulatory region sequence-specific DNA binding, high-throughput direct assay, PMID 40015273
- SPOM_SPNCRNA.857 (SPNCRNA.857), ncRNA: target of RNA polymerase II cis-regulatory region sequence-specific DNA binding, high-throughput direct assay, PMID 40015273
- SPOM_SPNCRNA.872 (SPNCRNA.872), ncRNA: target of RNA polymerase II cis-regulatory region sequence-specific DNA binding, high-throughput direct assay, PMID 40015273
- SPOM_SPNCRNA.873 (SPNCRNA.873), ncRNA: target of RNA polymerase II cis-regulatory region sequence-specific DNA binding, high-throughput direct assay, PMID 40015273
- SPOM_SPNCRNA.909 (SPNCRNA.909), ncRNA: target of RNA polymerase II cis-regulatory region sequence-specific DNA binding, high-throughput direct assay, PMID 40015273
- SPOM_SPNCRNA.910 (SPNCRNA.910), ncRNA: target of RNA polymerase II cis-regulatory region sequence-specific DNA binding, high-throughput direct assay, PMID 40015273
- SPOM_SPNCRNA.954 (SPNCRNA.954), ncRNA: target of RNA polymerase II cis-regulatory region sequence-specific DNA binding, high-throughput direct assay, PMID 40015273
- SPOM_SPNCRNA.989 (SPNCRNA.989), ncRNA: target of RNA polymerase II cis-regulatory region sequence-specific DNA binding, high-throughput direct assay, PMID 40015273
- SPOM_SPNCRNA.990 (SPNCRNA.990), ncRNA: target of RNA polymerase II cis-regulatory region sequence-specific DNA binding, high-throughput direct assay, PMID 40015273
- SPOM_SPNCRNA.995 (SPNCRNA.995), ncRNA: target of RNA polymerase II cis-regulatory region sequence-specific DNA binding, high-throughput direct assay, PMID 40015273
- SPOM_SPNCRNA.996 (SPNCRNA.996), ncRNA: target of RNA polymerase II cis-regulatory region sequence-specific DNA binding, high-throughput direct assay, PMID 40015273
